A KEGG ortholog group

The ortholog described above: PHO85 cyclin-6/7
KEGG ortholog K24113
Symbol: PCL6_7

Genes in model organisms
* Saccharomyces cerevisiae (budding yeast): PCL6, PCL7
* Schizosaccharomyces pombe (fission yeast): psl1
